YJR096W (SGD:S000003857)
GO-CAM causal activity model. Organism: Saccharomyces cerevisiae S288C.

Annotated activities:
- YJR096W has alcohol dehydrogenase (NADP+) activity [direct assay: PMID 17140678]
- YJR096W has aldose reductase (NADPH) activity; input glyceraldehyde [direct assay: PMID 11306085]
- YJR096W has aldose reductase (NADPH) activity; input D-xylose [direct assay: PMID 11306085]
- YJR096W has aldose reductase (NADPH) activity [direct assay: PMID 12271459]
- YJR096W acts in cellular response to oxidative stress [genetic interaction: PMID 17919749]
- YJR096W acts in arabinose catabolic process [direct assay: PMID 12271459]
- YJR096W acts in D-xylose catabolic process [mutant phenotype: PMID 12271459]
Other statements:
- YJR096W (located in cytoplasm) [high throughput direct assay: PMID 11914276]
- YJR096W (located in nucleus) [high throughput direct assay: PMID 14562095]